RNF14
Type: protein
Organism: Homo sapiens
Identifier: Q9UBS8
Protein name: E3 ubiquitin-protein ligase RNF14

Curated causal relations that act on it:
- Ub:E2 (complex: E2 conjugating enzyme, Ubiquitin) up-regulates the activity of RNF14 by ubiquitination.
  Evidence (PMID 34199813; Homo sapiens): The ubiquitination process is mediated sequentially by three classes of enzymes consisting of a Ub-activating enzyme E1, a Ub-conjugating enzyme E2, and a Ub ligase E3. Ub is first activated by E1 in an adenosine 5′-triphosphate (ATP)-dependent manner t